Proposed model for Nox-induced ROS-mediated mitochondrial dysregulation in diabetes
Increased Phagocyte-Like NADPH Oxidase and ROS Generation in Type 2 Diabetic ZDF Rat and Human Islets. Ismail Syed, et al. Diabetes. 2011 Nov;60(11):2843-2852. PMC3198065, F8

Proposed model for Nox-induced ROS-mediated mitochondrial dysregulation in diabetes. Based on the data accrued from the current studies, we propose a model for the Nox–ROS–JNK signaling in the metabolic dysfunction of the pancreatic β-cell under the duress of hyperglycemia and hyperlipidemia. Glucotoxicity or lipotoxicity induces Nox activation by promoting the phosphorylation of p47phox and Rac1 activation. We have recently demonstrated that inhibition of Rac1 activation by NSC23766, or prenylation inhibitors, attenuates high glucose- or palmitate-induced Nox activation and ROS generation (,). Likewise, inhibition of Nox action by apocynin, diphenylene iodonium, or siRNA-p47phox alleviates ROS generation and oxidative stress under the duress of high glucose, high palmitate, or cytokines (–). Nox activation and excessive ROS generation leads to the activation of stress-activated kinases (JNK1/2), culminating in mitochondrial dysfunction and caspase-3 activation. In support of this formulation, our current studies using SP600125 demonstrated significant inhibition in glucose-induced JNK1/2 phosphorylation and caspase-3 activation. On the basis of these data, we propose that the collective effects of Tiam1-mediated Rac1 activation, p47phox phosphorylation, Nox holoenzyme assembly, and associated ROS generation, followed by inhibition of ERK1/2 and activation of JNK1/2, result in mitochondrial dysregulation and caspase-3 activation leading to the islet β-cell dysfunction and demise in diabetes. DPI, diphenylene iodonium; siRNA, short interfering RNA; T2DM, type 2 diabetes mellitus.

Text mining of the figure suggests these Homo sapiens genes: NCF1, CASP10, RAC1, CASP8, CASP9, MAPK8, DSP, CASP1, CASP7, CASP2, CASP12, CASP5, CASP6, CASP4, CASP3, CASP14
